Relations of Homo sapiens LINC00467 in Comparative Toxicogenomics Database, through Pathway Commons
This database curates links between chemicals and genes. Its gene-to-gene pairs are inferred by rule, often only because both genes are linked to the same chemical, so the cited papers may not show a direct effect.

LINC00467 has its expression controlled by NOG [PMID 27188386].
LINC00467 is affected by N,N-diethyl-m-toluamide [PMID 28991164]; benzo[a]pyrene [PMID 20106945, 21632981]; benzo[a]pyrene diol epoxide I [PMID 19150397]; copper(II) sulfate [PMID 19549813]; dorsomorphin [PMID 27188386]; fipronil [PMID 28991164]; methylmercury chloride [PMID 28001369]; paracetamol [PMID 22230336]; propanal [PMID 26079696]; sunitinib [PMID 31533062]; trichostatin A [PMID 26272509, 27188386]; tris(2-butoxyethyl) phosphate [PMID 29024780]; valproic acid [PMID 19101580].